Reaction: chromopyrrolate + H(+) + NH4(+) + 2 H2O = 2 2-iminio-3-(indol-3-yl)propanoate + H2O2
Mass and charge balanced.
Compounds:
- chromopyrrolate (MNXM10963; chebi:133898), C22H13N3O4, charge -2, SMILES O=C([O-])C1=C(C2=CNC3=C2C=CC=C3)C(C2=CNC3=C2C=CC=C3)=C(C(=O)[O-])N1
- H(+) (MNXM1; mnx:PROTON), H, charge 1, SMILES [H+]
- NH4(+) (MNXM729302; chebi:28938), H4N, charge 1, SMILES [H][N+]([H])([H])[H]
- H2O (WATER; mnx:WATER), H2O, charge 0, SMILES [H]O[H]
- 2-iminio-3-(indol-3-yl)propanoate (MNXM726420; chebi:59193), C11H10N2O2, charge 0, SMILES [NH2+]=C(CC1=CNC2=C1C=CC=C2)C(=O)[O-]
- H2O2 (MNXM732620; chebi:16240), H2O2, charge 0, SMILES [H]OO[H]

The same reaction in each source database:
- Rhea: 2 2-iminio-3-(indol-3-yl)propanoate + H2O2 = chromopyrrolate + NH4(+) + 2 H2O + H(+)

Names: dichlorochromopyrrolate synthase
EC numbers: 1.21.98.2 (dichlorochromopyrrolate synthase)
Source identifiers: Rhea 50920
MetaNetX MNXR169583
